Testosterone Propionate
Danio rerio, Comparative Toxicogenomics Database, MeSH D043343

Interactions in context:
- Testosterone Propionate inhibits the reaction [[6-fluorotestosterone co-treated with Norgestrel] binds to and results in increased activity of AR protein] (PMID 33049310)
- Testosterone Propionate binds to and results in increased activity of ESR2A protein (PMID 33049310)
- Testosterone Propionate binds to and results in increased activity of ESR2B protein (PMID 33049310)
- Testosterone Propionate binds to and results in decreased activity of PPARG protein (PMID 33049310)
